Relations of Homo sapiens CALM1 in Comparative Toxicogenomics Database, through Pathway Commons
This database curates links between chemicals and genes. Its gene-to-gene pairs are inferred by rule, often only because both genes are linked to the same chemical, so the cited papers may not show a direct effect.

CALM1 changes the state of CASP3 [PMID 16935404]; CASP6 [PMID 16935404]; CASP7 [PMID 16935404]; CASP8 [PMID 16935404]; CASP9 [PMID 16935404]; PARP1 [PMID 16935404].
CALM1 has its expression controlled by AHR; ESR2 [PMID 19059307]; NOG [PMID 27188386]; PPARA [PMID 19710929].
CALM1 has its state changed by ADRA1A [PMID 15381065, 15628869, 20030735]; ADRA1B [PMID 15381065, 15628869, 20030735]; ADRA1D [PMID 15381065, 15628869, 20030735]; ADRA2A [PMID 15381065, 15628869, 20030735]; ADRA2B [PMID 15381065, 15628869, 20030735]; ADRA2C [PMID 15381065, 15628869, 20030735]; AGT [PMID 15381065, 15628869, 18331727]; AKT1 [PMID 15381065, 15628869, 16094411]; AQP7 [PMID 11972053, 32406909]; AQP9 [PMID 11972053, 19341753, 32406909]; AS3MT [PMID 28537708, 32406909]; ATP2B1 [PMID 1309948, 2457808, 2844759, 5961668, 6122609, 6218823 and 67 more]; ATP2B4 [PMID 1309948, 2457808, 2844759, 5961668, 6122609, 6218823 and 67 more]; BDKRB1 [PMID 15381065, 15628869]; BDKRB2 [PMID 15363968, 15381065, 15628869, 17571167, 18054572]; C5 [PMID 15381065, 15628869, 19284563, 19346296]; CASR [PMID 15381065, 15628869, 17041782, 19781536, 21562303]; CAV3 [PMID 15381065, 15628869, 21294223]; CCL11 [PMID 1313429, 1708307, 3919143, 7683662, 7750573, 8125934 and 39 more]; CCL13 [PMID 10984371, 15381065, 15628869]; CCL2 [PMID 10984371, 15381065, 15628869, 16771778]; CCL5 [PMID 10984371, 15381065, 15628869]; CCL7 [PMID 10984371, 15381065, 15628869]; CCR10 [PMID 12055238, 15381065, 15628869]; CCR4 [PMID 12055238, 15381065, 15628869].
CALM1 has its state changed by CCR8 [PMID 12055238, 15381065, 15628869]; CCR9 [PMID 12055238, 15381065, 15628869]; CD28 [PMID 14607919, 15381065, 15628869]; CHRM1 [PMID 12456425, 15381065, 15628869]; CHRNA7 [PMID 1309948, 2457808, 2844759, 5961668, 6122609, 6218823 and 68 more]; CHRNB2 [PMID 1309948, 2457808, 2844759, 5961668, 6122609, 6218823 and 67 more]; CTSL [PMID 23968587, 32406909]; CXCL10 [PMID 1313429, 1708307, 3919143, 7683662, 7750573, 8125934 and 39 more]; CXCL12 [PMID 10984371, 11872090, 15381065, 15628869]; CXCL2 [PMID 15381065, 15628869, 25833952]; CXCL5 [PMID 15381065, 15628869, 25833952]; CXCL8 [PMID 10984371, 11298490, 15381065, 15628869, 15748943]; CXCL9 [PMID 1313429, 1708307, 3919143, 7683662, 7750573, 8125934 and 40 more]; CXCR1 [PMID 11298490, 12055238, 15381065, 15628869]; CXCR2 [PMID 11298490, 15381065, 15628869, 25833952]; CXCR3 [PMID 1313429, 1708307, 3919143, 7683662, 7750573, 8125934 and 41 more]; CXCR4 [PMID 12055238, 15381065, 15628869]; CXCR5 [PMID 12055238, 15381065, 15628869]; CYP2E1 [PMID 15381065, 15628869, 19028543]; CYSLTR1 [PMID 8014876, 9934474, 10391245, 10462554, 10509933, 11093801 and 7 more]; CYSLTR2 [PMID 11093801, 15381065, 15628869]; EDN1 [PMID 1319997, 2558572, 3144974, 8474027, 12429574, 15143197 and 7 more]; EGF [PMID 11527950, 15381065, 15628869, 19341767]; F2 [PMID 2125206, 15381065, 15628869, 22244921]; F2RL1 [PMID 15381065, 15628869, 16793902, 17571167].
CALM1 has its state changed by F2RL3 [PMID 15381065, 15628869, 16702038]; GPBAR1 [PMID 15381065, 15628869, 23022524]; GSTO1 [PMID 16930657, 32406909]; HCAR3 [PMID 15381065, 15628869, 19237584]; HDAC3 [PMID 20705923]; HRH1 [PMID 2419744, 11238657, 15381065, 15628869, 19443731, 32061592]; HRH4 [PMID 11181941, 15381065, 15628869, 17507084]; IFNG [PMID 1883394, 8125934, 9846481, 10677043, 11287959, 11972023 and 17 more]; IL1B [PMID 15381065, 15628869, 23747339]; ITPR1 [PMID 1693919, 6122609, 7407067, 7525588, 7526403, 7678445 and 23 more]; KCNN4 [PMID 14985237, 15381065, 15628869]; KDR [PMID 15381065, 15628869]; KNG1 [PMID 10535458, 15363968, 15381065, 15628869, 18054572]; OR1D2 [PMID 15381065, 15628869, 21454470]; P2RX3 [PMID 1309948, 2457808, 2844759, 5961668, 6122609, 6218823 and 67 more]; P2RX7 [PMID 1309948, 2457808, 2844759, 5961668, 6122609, 6218823 and 66 more]; P2RY1 [PMID 12694404, 15381065, 15628869]; P2RY2 [PMID 15381065, 15628869]; P2RY4 [PMID 12694404, 15381065, 15628869]; PAFAH1B1 [PMID 15001556, 15381065, 15628869]; PDGFB [PMID 1708307, 8125934, 8316840, 8903320, 9115251, 9398617 and 19 more]; PKD1 [PMID 15001556, 15381065, 15628869]; PKD2 [PMID 15001556, 15381065, 15628869]; PLA2G1B [PMID 15381065, 15528384, 15628869]; PNP [PMID 12928150, 19248796, 32406909].
CALM1 has its state changed by PON2 [PMID 15381065, 15628869, 16141008]; PRKCE [PMID 15381065, 15628869, 16793902]; PRKD1 [PMID 15381065, 15471852, 15628869]; PTGDR2 [PMID 15381065, 15628869, 16256979]; PTGIR [PMID 15381065, 15628869]; PTH [PMID 15381065, 15628869, 16094769]; RYR1 [PMID 2298749, 2321095, 2536303, 6122609, 7407067, 7525588 and 28 more]; SCT [PMID 1220513, 15381065, 15628869]; SLCO1B1 [PMID 16479312, 32406909]; SPHK1 [PMID 15381065, 15628869]; STIM1 [PMID 1309948, 2457808, 2844759, 5961668, 6122609, 6218823 and 67 more]; TGFA [PMID 9263032, 11527950, 15381065, 15628869]; TGFB1 [PMID 15381065, 15628869, 15703175]; TNF [PMID 15381065, 15628869, 18704935, 23747339, 26609140]; TRPA1 [PMID 1309948, 2457808, 2844759, 5961668, 6122609, 6218823 and 69 more]; TRPC1 [PMID 1309948, 2457808, 2844759, 5961668, 6122609, 6218823 and 67 more]; TRPC6 [PMID 1309948, 1883394, 2457808, 2844759, 5961668, 6122609 and 88 more]; TRPM2 [PMID 1309948, 2457808, 2844759, 5961668, 6122609, 6218823 and 67 more]; TRPM7 [PMID 1309948, 2457808, 2844759, 5961668, 6122609, 6218823 and 67 more]; TRPV1 [PMID 1309948, 2457808, 2844759, 5961668, 6122609, 6218823 and 71 more]; TRPV2 [PMID 1309948, 2457808, 2844759, 5961668, 6122609, 6218823 and 66 more]; TRPV4 [PMID 1309948, 2457808, 2844759, 5961668, 6122609, 6218823 and 67 more]; TRPV5 [PMID 1309948, 2457808, 2844759, 5961668, 6122609, 6218823 and 67 more]; TRPV6 [PMID 1309948, 1883394, 2457808, 2844759, 5961668, 6122609 and 89 more]; VEGFA [PMID 14551041, 15381065, 15628869, 30524369].
CALM1 is affected by 17beta-estradiol [PMID 20823114]; 2,2',4,4',5,5'-hexachlorobiphenyl [PMID 20638727]; 2-amino-14,16-dimethyloctadecan-3-ol [PMID 32044396]; Arsenic [PMID 25304211]; Ca ++ [PMID 9852580, 15381065, 15628869]; Copper [PMID 30911355]; N(alpha)-methyl-L-tryptophan [PMID 31054353]; N-methyl-4-phenylpyridinium [PMID 25234470]; acetylsalicylic acid [PMID 20705923]; acrolein [PMID 32699268, 32845096]; alpha-pinene [PMID 32699268]; antimycin A [PMID 33512557]; arsenite(3-) [PMID 32406909]; benzene [PMID 15929907]; benzo[a]pyrene [PMID 27901495]; benzo[a]pyrene diol epoxide I [PMID 19150397]; bis(2-chloroethyl) sulfide [PMID 16935404]; bisphenol A [PMID 36232920]; bucladesine [PMID 20823114]; caffeine [PMID 35688186]; cannabinoid [PMID 17205118]; carbamazepine [PMID 24752500]; chelator [PMID 30911355]; cobalt dichloride [PMID 19320972, 19376846]; cocaine [PMID 17205118].
CALM1 is affected by copper(II) oxide [PMID 25470785]; deguelin [PMID 33512557]; diclofenac [PMID 24752500]; dioxygen [PMID 27103661]; disodium selenite [PMID 18175754]; diuron [PMID 21551480, 35967413]; dorsomorphin [PMID 27188386]; doxorubicin [PMID 28940058, 29385562]; etoposide [PMID 29397400]; folic acid [PMID 21867686]; formaldehyde [PMID 20655997]; hydrogen peroxide [PMID 21179406]; lead(0) [PMID 28903495]; leflunomide [PMID 28988120]; medroxyprogesterone acetate [PMID 20823114]; methylmercury chloride [PMID 28001369]; methylparaben [PMID 31745603]; ozone [PMID 32699268, 32845096, 35430440]; paracetamol [PMID 17562736, 25458485]; phencyclidine [PMID 17205118]; phenobarbital [PMID 19159669]; pirinixic acid [PMID 19710929]; piroxicam [PMID 21858171]; pyrimidifen [PMID 33512557]; raloxifene hydrochloride [PMID 19059307].
CALM1 is affected by sarin [PMID 19522546]; tamoxifen [PMID 19059307]; tebufenpyrad [PMID 33512557]; temozolomide [PMID 31758290]; tert-butyl hydroperoxide [PMID 15336504]; tunicamycin [PMID 22378314]; urethane [PMID 28818685]; valproic acid [PMID 17963808, 19101580, 23179753, 24935251, 25192806, 25979313 and 4 more]; vanadyl sulfate [PMID 16330358]; volatile organic compound [PMID 32699268]; zoledronic acid [PMID 28871336].
CALM1 is in a complex with G3BP1; NOS3; RYR1.